Casini2022 - Methanothermobacter marburgensis Marburg (BioModels MODEL2211290003): Methanogenesis: Methanopterin
Organism: Methanothermobacter marburgensis str. Marburg
22 reactions and 10 genes.

1. MptA: GTP cyclohydrolase (MptA), EC 3.5.4.39
   Guanosine 5'-triphosphate + water → 7,8-Dihydroneopterin 2',3'-cyclic phosphate + formate + Diphosphate + 2 Intracellular proton, H+_c  (cytosol)
   Genes: ISG34_07765
   KEGG R10348

2. MptB: Cyclic phosphodiesterase (MptB), EC 3.1.4.56
   7,8-Dihydroneopterin 2',3'-cyclic phosphate + water → Dihydroneopterin phosphate, 7,8-Dihydroneopterin 3'-phosphate, dihydroneopterin 3'-monophosphate + Intracellular proton, H+_c  (cytosol)
   Genes: ISG34_01220
   KEGG R10344

3. DHNP formation from dihydroneopterin 3'-monophosphate (DHNP3F), EC 3.6.1.-
   Dihydroneopterin phosphate, 7,8-Dihydroneopterin 3'-phosphate, dihydroneopterin 3'-monophosphate + water ⇌ 7,8-Dihydroneopterin + Phosphate  (cytosol)
   KEGG R04621

4. DHNP formation from dihydroneopterin 2'-monophosphate (DHNP2F), EC 3.6.1.-
   7,8-Dihydroneopterin 2'-phosphate, dihydroneopterin 2'-monophosphate + water ⇌ 7,8-Dihydroneopterin + Phosphate  (cytosol)

5. MptD: dihydroneopterin aldolase (DHNPA2r), EC 4.1.2.25
   7,8-Dihydroneopterin ⇌ Glycolaldehyde, Hydroxyacetaldehyde + 6-Hydroxymethyl-7,8-dihydropterin  (cytosol)
   Genes: ISG34_06985
   KEGG R03504

6. MptE: 6-hydroxmethyl-7,8-dihydropterin pyrophosphokinase (HPPK2), EC 2.7.6.3
   ATP + 6-Hydroxymethyl-7,8-dihydropterin → AMP + 6-Hydroxymethyl-7,8-dihydropterin diphosphate + 2 Intracellular proton, H+_c  (cytosol)
   Genes: ISG34_00925
   KEGG R03503

7. H4MPTS: methylated 7,8 dihydropteroate synthase (ref 356, compound 3' synthesis) (methylation step in M.t. DH) (dhrfapF), EC 2.5.1.105
   6-Hydroxymethyl-7,8-dihydropterin diphosphate + 4-(beta-D-Ribofuranosyl)aniline 5'-phosphate, RFAP + 2 S-Adenosyl-L-methionine, SAM ⇌ [1-(2-amino-7-methyl-4-oxo-7,8-dihydro-3H-pteridin-6-yl)]ethyl-4-(?-D-ribofuranosyl)aminobenzene 5'-phosphate, compound 3', N-[(7,8-Dihydropterin-6-yl)methyl]-4-(beta-D-ribofuranosyl)aniline 5'-phosphate (but methylated at 7 and 9) + Diphosphate + 2 S-Adenosyl-L-homocysteine, SAH + 2 Intracellular proton, H+_c  (cytosol)

8. H4MPTS: compound 5' synthesis (methylation step in Marburgensis) (dhadrF2), EC 3.1.3.-
   7,8-dihydropterin-6-ylmethyl-1-(4-aminophenyl)-1-deoxy-D-ribitol 5'-phosphate + 2 S-Adenosyl-L-methionine, SAM + water ⇌ [1-(2-amino-7-methyl-4-oxo-7,8-dihydro-3H-pteridin-6-yl)]ethyl-(4-aminophenyl)-1-deoxy-D-ribitol, compound 5' + 2 S-Adenosyl-L-homocysteine, SAH + Phosphate + 2 Intracellular proton, H+_c  (cytosol)

9. H4MPTS: compound 9' synthesis (dhadrprF), EC 2.4.2.-
   [1-(2-amino-7-methyl-4-oxo-7,8-dihydro-3H-pteridin-6-yl)]ethyl-(4-aminophenyl)-1-deoxy-D-ribitol, compound 5' + 5-Phospho-alpha-D-ribose 1-diphosphate ⇌ [1-(2-amino-7-methyl-4-oxo-7,8-dihydro-3H-pteridin-6-yl)]ethyl-(4-aminophenyl)-1-deoxy-5-[1-? -D- ribofuranosyl 5-phosphate]-D-ribitol, compound 9' + Diphosphate + Intracellular proton, H+_c  (cytosol)

10. H4MPTS: dhadrdpr synthesis (dhadrdprF)
   [1-(2-amino-7-methyl-4-oxo-7,8-dihydro-3H-pteridin-6-yl)]ethyl-(4-aminophenyl)-1-deoxy-5-[1-? -D- ribofuranosyl 5-phosphate]-D-ribitol, compound 9' + ATP → [1-(2-amino-7-methyl-4-oxo-7,8-dihydro-3H-pteridin-6-yl)]ethyl-(4-aminophenyl)-1-deoxy-5-[1-? -D- ribofuranosyl triphosphate]-D-ribitol + AMP + Intracellular proton, H+_c  (cytosol)

11. H4MPTS: H2MPT synthesis (h2mpt)
   (S)-2-Hydroxyglutarate + [1-(2-amino-7-methyl-4-oxo-7,8-dihydro-3H-pteridin-6-yl)]ethyl-(4-aminophenyl)-1-deoxy-5-[1-? -D- ribofuranosyl triphosphate]-D-ribitol → 7,8-dihydromethanopterin + Diphosphate  (cytosol)

12. DmrX: dihydromethanopterin reductase (H2MPTR), EC 1.5.99.15
   reduced coenzyme F420 (8-hydroxy-5-deazaflavin) + 7,8-dihydromethanopterin ⇌ oxidized coenzyme F420 (8-hydroxy-5-deazaflavin) + 5,6,7,8-Tetrahydromethanopterin, tetrahydromethanopterin, THMPT + Intracellular proton, H+_c  (cytosol)
   Genes: ISG34_08715
   KEGG R10802

13. H4MPTS: compound 4' synthesis (methylated) (dhadrpF)
   [1-(2-amino-7-methyl-4-oxo-7,8-dihydro-3H-pteridin-6-yl)]ethyl-4-(?-D-ribofuranosyl)aminobenzene 5'-phosphate, compound 3', N-[(7,8-Dihydropterin-6-yl)methyl]-4-(beta-D-ribofuranosyl)aniline 5'-phosphate (but methylated at 7 and 9) + reduced coenzyme F420 (8-hydroxy-5-deazaflavin) ⇌ [1-(2-amino-7-methyl-4-oxo-7,8-dihydro-3H-pteridin-6-yl)]ethyl-(4-aminophenyl)-1-deoxy-D-ribitol 5'-phosphate, compound 4' + oxidized coenzyme F420 (8-hydroxy-5-deazaflavin) + Intracellular proton, H+_c  (cytosol)

14. H4MPTS: compound 5' synthesis (methylated) (dhadrF), EC 3.1.3.-
   [1-(2-amino-7-methyl-4-oxo-7,8-dihydro-3H-pteridin-6-yl)]ethyl-(4-aminophenyl)-1-deoxy-D-ribitol 5'-phosphate, compound 4' + water → [1-(2-amino-7-methyl-4-oxo-7,8-dihydro-3H-pteridin-6-yl)]ethyl-(4-aminophenyl)-1-deoxy-D-ribitol, compound 5' + Phosphate  (cytosol)

15. H4MPTS: compound 4' synthesis (nonmethylated) (H4MPTS9)
   reduced coenzyme F420 (8-hydroxy-5-deazaflavin) + N-[(7,8-Dihydropterin-6-yl)methyl]-4-(beta-D-ribofuranosyl)aniline 5'-phosphate ⇌ oxidized coenzyme F420 (8-hydroxy-5-deazaflavin) + 7,8-dihydropterin-6-ylmethyl-1-(4-aminophenyl)-1-deoxy-D-ribitol 5'-phosphate + Intracellular proton, H+_c  (cytosol)

16. SerA: (S)-alpha-hydroxyglutarate dehydrogenase (AHGDx), EC 1.1.1.399
   NAD+ + (S)-2-Hydroxyglutarate ⇌ 2-Oxoglutarate + Intracellular proton, H+_c + NADH  (cytosol)
   Genes: ISG34_06695

17. H4MPTS: 7,8 dihydropteroate synthase (ref 356, compound 3' synthesis) (non methylated Marburgensis) (DHPS3), EC 2.5.1.105
   6-Hydroxymethyl-7,8-dihydropterin diphosphate + 4-(beta-D-Ribofuranosyl)aniline 5'-phosphate, RFAP → Diphosphate + N-[(7,8-Dihydropterin-6-yl)methyl]-4-(beta-D-ribofuranosyl)aniline 5'-phosphate  (cytosol)
   Genes: ISG34_07335

18. MptB: Cyclic phosphodiesterase (MptB2), EC 3.1.4.56
   7,8-Dihydroneopterin 2',3'-cyclic phosphate + water → 7,8-Dihydroneopterin 2'-phosphate, dihydroneopterin 2'-monophosphate + Intracellular proton, H+_c  (cytosol)
   Genes: ISG34_01220
   KEGG R10345

19. RFAP: Ribofuranosylaminobenzene 5-P-synthase (BRFAPS), EC 2.4.2.54
   5-Phospho-alpha-D-ribose 1-diphosphate + 4-Aminobenzoate, AB, 4-aminobenzoic acid → 4-(beta-D-Ribofuranosyl)aniline 5'-phosphate, RFAP + carbon dioxide + Diphosphate  (cytosol)
   Genes: ISG34_06035
   KEGG R10337

20. PurB: Adenylosuccinate lyase (BRFAPS2), EC 4.3.2.-
   beta-RFSA-P ⇌ Fumarate, Fumaric acid + 4-(beta-D-Ribofuranosyl)aniline 5'-phosphate, RFAP  (cytosol)
   Genes: ISG34_00595

21. Beta-ribofuranosylaminobenzene 5'-phosphate synthase (BRAHPS), EC 2.4.2.54
   5-Phospho-alpha-D-ribose 1-diphosphate + 4-Hydroxybenzoate, HB, 4-hydroxybenzoic acid, pABA ⇌ 4-(?-D-ribofuranosyl)hydroxybenzene 5'-phosphate, beta RAH-P + carbon dioxide + Diphosphate  (cytosol)
   Genes: ISG34_06035
   KEGG R11102

22. 4-(?-D-ribofuranosyl)hydroxybenzene 5'-phosphate--L-aspartate ligase, (sum) (BRFSAPS), EC 6.3.1.-
   4-(?-D-ribofuranosyl)hydroxybenzene 5'-phosphate, beta RAH-P + ATP + L-Aspartate → beta-RFSA-P + ADP + Phosphate + 2 Intracellular proton, H+_c  (cytosol)
   Genes: ISG34_06060